Receptor: TARM1
Organism: Homo sapiens
Protein name: T-cell-interacting, activating receptor on myeloid cells protein 1

Ligands in cell-cell communication lists:
- BTN1A1 (Butyrophilin subfamily 1 member A1): listed by Cellinker (via LIANA), LIANA consensus, NicheNet v2
- FCGR2A (Low affinity immunoglobulin gamma Fc region receptor II-a): listed by Cellinker (via LIANA)